Melanogenesis
Signed signalling graph, receptors to effectors. Organism: Homo sapiens.

KITLG activates (+) KIT
KIT activates (+) HRAS
HRAS (any of HRAS, KRAS, NRAS) activates (+) RAF1
RAF1 activates (+) MAP2K1
MAP2K1 (any of MAP2K1, MAP2K2) activates (+) MAPK1
MAPK1 (any of MAPK1, MAPK3) activates (+) MITF
MITF activates (+) DCT; TYRP1; TYR
TYR activates (+) Melanin biosynthesis
TYRP1 activates (+) Melanin biosynthesis
DCT activates (+) Melanin biosynthesis
ASIP inhibits (-) MC1R
PRKCB activates (+) TYR
POMC activates (+) MC1R
MC1R activates (+) GNAS
GNAS activates (+) ADCY1
ADCY1 (any of ADCY1, ADCY2, ADCY3, ADCY5, ADCY6, ADCY7, ADCY8, ADCY9, ADCY4) activates (+) PRKACA
PRKACA (any of PRKACA, PRKACB, PRKACG) activates (+) CREBBP CREB3
CREBBP CREB3 (any of CREBBP, EP300, CREB3, CREB1, CREB3L4, CREB3L2, CREB3L3, CREB3L1) activates (+) MITF
WNT16 (any of WNT16, WNT4, WNT1, WNT2, WNT3, WNT5A, WNT6, WNT7A, WNT7B, WNT8A, WNT8B, WNT10B, WNT11, WNT2B, WNT9A, WNT9B, WNT10A, WNT5B, WNT3A) activates (+) FZD10
FZD10 (any of FZD10, FZD2, FZD5, FZD3, FZD1, FZD4, FZD6, FZD7, FZD8, FZD9) activates (+) GNAO1
GNAO1 (any of GNAO1, GNAQ) activates (+) DVL1
DVL1 (any of DVL1, DVL2, DVL3) inhibits (-) GSK3B
GSK3B inhibits (-) CTNNB1
CTNNB1 activates (+) LEF1
LEF1 (any of LEF1, TCF7, TCF7L2, TCF7L1) activates (+) MITF
MITF activates (+) Transcription regulation
EDN1 activates (+) EDNRB
EDNRB activates (+) GNAI1
GNAI1 (any of GNAI1, GNAI2, GNAI3, GNAO1) activates (+) PLCB1
PLCB1 (any of PLCB1, PLCB2, PLCB3, PLCB4) activates (+) CALML6; PRKCA
PRKCA (any of PRKCA, PRKCB, PRKCG) activates (+) PRKACA
PRKACA (any of PRKACA, PRKACB, PRKACG) activates (+) Angiogenesis
CALML6 (any of CALML6, CALML5, CALM1, CALM2, CALM3, CALML3) activates (+) CAMK2A
CAMK2A (any of CAMK2A, CAMK2B, CAMK2D, CAMK2G) activates (+) Neurogenesis

Genes (100): ADCY1, ADCY2, ADCY3, ADCY4, ADCY5, ADCY6, ADCY7, ADCY8, ADCY9, ASIP, CALM1, CALM2, CALM3, CALML3, CALML5, CALML6, CAMK2A, CAMK2B, CAMK2D, CAMK2G, CREB1, CREB3, CREB3L1, CREB3L2, CREB3L3, CREB3L4, CREBBP, CTNNB1, DCT, DVL1, DVL2, DVL3, EDN1, EDNRB, EP300, FZD1, FZD10, FZD2, FZD3, FZD4, FZD5, FZD6, FZD7, FZD8, FZD9, GNAI1, GNAI2, GNAI3, GNAO1, GNAQ, GNAS, GSK3B, HRAS, KIT, KITLG, KRAS, LEF1, MAP2K1, MAP2K2, MAPK1, MAPK3, MC1R, MITF, NRAS, PLCB1, PLCB2, PLCB3, PLCB4, POMC, PRKACA, PRKACB, PRKACG, PRKCA, PRKCB, PRKCG, RAF1, TCF7, TCF7L1, TCF7L2, TYR, TYRP1, WNT1, WNT10A, WNT10B, WNT11, WNT16, WNT2, WNT2B, WNT3, WNT3A, WNT4, WNT5A, WNT5B, WNT6, WNT7A, WNT7B, WNT8A, WNT8B, WNT9A, WNT9B